ACE2 downregulation by SARS-CoV-2 induces pericyte damage and microvascular dysfunction
Cardiovascular complications of COVID-19: evidence, misconceptions, and new opportunities. Paolo Madeddu. Vasc Biol. 2020;2(1):E3-E6. PMC7439917, F1

ACE2 downregulation by SARS-CoV-2 induces pericyte damage and microvascular dysfunction. (A) SARS-CoV-2 uses the ACE2 receptor for entry and the serine protease TMPRSS2 for S protein priming. (B) ACE2-mediated cardiovascular protection is lost following endocytosis of the receptor along with SARS-CoV-2 viral particles. (C) Unopposed ACE activity leads to Ang II generation with increased activity of angiotensin 1 receptors (AT1R) at the cost of ACE2/Ang 1–7 driven pathways. (D) This leads to increased reactive oxygen species (ROS), vasoconstriction, vascular permeability, oxidative stress, and inflammation. Moreover, ACE2 downregulation results in increased level of Des-Arg9-bradykinin (normally degraded by ACE2) which through the kinin receptor B1 (B1R) causes vascular leakage and inflammation. (E) ADAM17 mediated proteolytic cleavage of ACE2 is upregulated by endocytosed SARS-CoV-2 spike proteins. Activation of the AT1R by elevated Ang II levels also further increases ADAM17 activity. Soluble ACE2 can act as a blocking receptor for SARS-CoV-2. (F) After replication and cellular damage, the virus spreads to other cells causing incremental injury and vascular dysfunction. Alternatively, if the virus does not reach the heart, viral particles and proteins could do so, activating the described signalling pathway.

Candidate Homo sapiens genes, from OCR of the figure and alias matching: ACE, ACE2, ADAM17, TMPRSS2
